spindlin
KEGG ortholog K27702
Symbol: SPIN

## Genes in model organisms
Homo sapiens (human): SPIN1, SPIN4, SPIN3, SPIN2B, SPIN2A
Mus musculus (house mouse): Gm20793, Gm20795, Gm20806, Gm20807, Gm20809, Gm20815, Gm20816, Gm20822, Gm20823, Gm20826, Gm20827, Gm20828, Gm20831, Gm20833, Gm20836, Gm20842, Spin2-ps7, Gm20851, Gm20852, Gm20854, Gm20865, Gm20867, Gm20868, Gm20873, Gm20877, Gm20898, Gm20907, Gm20910, Gm20917, Gm20921, Gm20928, Gm20934, Spin2d, Gm21118, Gm21180, Gm21242, Gm21245, Gm21292, Gm21310, Gm21425, Gm21440, Gm21454, Spin2i, Spin2e, Spin2-ps8, Spin2j, Gm21660, Gm21672, Gm21678, Gm21683, Spin2f, Gm46683, Spin2g, Gm20880, Gm21530, Gm20866, Gm20891, Gm21642, Gm21396, Gm20881, Gm20892, Gm21506, Gm21617, Gm21127, Gm20804, Gm20909, Gm20859, Gm20902, Gm20805, Gm20841, Gm21302, Gm20860, Gm21380, Gm20930, Gm20913, Gm21316, Gm20862, Gm21308, Gm21340, Gm21111, Gm21435, Gm20825, Gm21394, Gm20846, Gm20925, Gm21427, Gm21412, Gm21443, Gm21661, Gm21806, Gm20884, Gm21654, Gm21794, Gm21198, Gm20803, Gm21114, Gm21275, Gm20840, Gm21524, Gm20927, Gm21151, Gm20932, Gm21155, Gm20808, Gm21201, Gm21160, Gm21469, Gm20919, Gm21344, Gm20844, Gm20812, Gm20853, Gm21333, Gm20882, Gm21387, Gm21257, Gm21065, Gm20848, Gm20847, Gm21330, Gm20895, Gm21476, Gm20893, Gm20801, Gm20936, Gm21268, Gm20935, Gm21573, Gm21281, Gm20834, Gm20830, Gm20918, Gm20889, Gm21634, Gm21285, Gm20798, Gm20933, Gm20800, Gm20926, Gm20810, Gm21287, Gm20912, Gm21282, Gm21301, Gm20914, Gm21163, Gm21249, Gm21247, Gm20924, Gm20818, Gm21184, Gm21470, Gm21462, Gm20861, Gm20863, Gm21244, Gm21076, Gm20813, Gm21918, Gm21908, Gm21724, Gm21751, Gm21843, Gm28459, Gm21753, Gm28093, Gm21783, Gm29317, Gm21810, Gm21745, Gm21805, Gm21838, Gm31186, Gm21763, Gm29267, 118568456, Gm20849, Gm54091, 118568460, 118568461, 118568462, 118568463, Gm54092, 118568465, 118568466, 118568467, Ssty1, Spin1, Gm4868, Spin4, Spin2c, Gm20737, Gm20738, Gm21943, Gm20747, Spin2-ps10, Spin2h, Gm20772, Gm20773, Gm20777, Ssty2, Spin2-ps1
